MNXR181979: diglyceride O-acyltransferase

Reaction: hexadecanoyl-CoA (MNXM1106160) + 1,2-dihexadecanoyl-sn-glycerol (MNXM3132) = trihexadecanoylglycerol (MNXM22187) + CoA (MNXM727276)
Mass and charge balanced.
Compounds:
- hexadecanoyl-CoA (MNXM1106160; chebi:57379), C37H62N7O17P3S, charge -4, SMILES CCCCCCCCCCCCCCCC(=O)SCCNC(=O)CCNC(=O)[C@H](O)C(C)(C)COP(=O)([O-])OP(=O)([O-])OC[C@H]1O[C@@H](N2C=NC3=C2N=CN=C3N)[C@H](O)[C@@H]1OP(=O)([O-])[O-]
- 1,2-dihexadecanoyl-sn-glycerol (MNXM3132; chebi:82929), C35H68O5, charge 0, SMILES CCCCCCCCCCCCCCCC(=O)OC[C@H](CO)OC(=O)CCCCCCCCCCCCCCC
- trihexadecanoylglycerol (MNXM22187; chebi:77393), C51H98O6, charge 0, SMILES CCCCCCCCCCCCCCCC(=O)OCC(COC(=O)CCCCCCCCCCCCCCC)OC(=O)CCCCCCCCCCCCCCC
- CoA (MNXM727276; chebi:57287), C21H32N7O16P3S, charge -4, SMILES CC(C)(COP(=O)([O-])OP(=O)([O-])OC[C@H]1O[C@@H](N2C=NC3=C2N=CN=C3N)[C@H](O)[C@@H]1OP(=O)([O-])[O-])[C@@H](O)C(=O)NCCC(=O)NCCS
EC numbers: 2.3.1.20 (diacylglycerol O-acyltransferase)

The same reaction in each source database:
- ModelSEED rxn36691 (diglyceride O-acyltransferase; 1,2-diacylglycerol acyltransferase; DIACYLGLYCEROL-O-ACYLTRANSFERASE-RXN.c.metaexp.CPD66-34_CPD66-35_PALMITYL-COA; acyl-CoA:1,2-diacyl-sn-glycerol O-acyltransferase; acyl-CoA:1,2-diacylglycerol O-acyltransferase; diacylglycerol O-acyltransferase; diacylglycerol acyltransferase; diglyceride acyltransferase; palmitoyl-CoA-sn-1,2-diacylglycerol acyltransferase): Palmitoyl-CoA + 1,2-dipalmitoylglycerol = CoA + glycerol tripalmitate
- ModelSEED rxn36693 (diglyceride O-acyltransferase; 1,2-diacylglycerol acyltransferase; DIACYLGLYCEROL-O-ACYLTRANSFERASE-RXN.r.metaexp.CPD66-34_CPD66-35_PALMITYL-COA; acyl-CoA:1,2-diacyl-sn-glycerol O-acyltransferase; acyl-CoA:1,2-diacylglycerol O-acyltransferase; diacylglycerol O-acyltransferase; diacylglycerol acyltransferase; diglyceride acyltransferase; palmitoyl-CoA-sn-1,2-diacylglycerol acyltransferase): Palmitoyl-CoA + 1,2-dipalmitoylglycerol = CoA + glycerol tripalmitate
